MAP4K4: innate immunity interactions
Curated in InnateDB. Organism: Homo sapiens.

MAP4K4 interacts with BIRC2 (physical association). anti tag coimmunoprecipitation, epithelial cell, embryonic kidney cell line, PMID 20184394
MAP4K4 physically interacts with MAP3K7 (physical interaction). anti tag coimmunoprecipitation, kidney cell line, PMID 10807933